Poly [ADP-ribose] polymerase 2 (gene PARP2, UniProt Q9UGN5, HMDBP00916, locus 14q11.2-q12); also called ADPRT-2, NAD(+) ADP-ribosyltransferase 2, PARP-2, Poly[ADP-ribose] synthase 2, hPARP-2, pADPRT-2, ADP-ribosyltransferase diphtheria toxin-like 2, ARTD2

Organism: Homo sapiens
EC: 2.4.2.30, 2.4.2.-
Location: Nucleus
General function: Involved in NAD+ ADP-ribosyltransferase activity
Specific function: Involved in the base excision repair (BER) pathway, by catalyzing the poly(ADP-ribosyl)ation of a limited number of acceptor proteins involved in chromatin architecture and in DNA metabolism. This modification follows DNA damages and appears as an obligatory step in a detection/signaling pathway leading to the reparation of DNA strand breaks.
Domains: PARP (PF00644), PARP_reg (PF02877), WGR (PF05406)

Reactions
NAD+(ADP-D-ribosyl)(n)-acceptor = Niacinamide + (ADP-D-ribosyl)(n + 1)-acceptor (experimental data)

Pathways
Base excision repair (map03410)

Associated metabolites
NAD; Niacinamide; NADH

Gene Ontology
Biological process: DNA repair; base-excision repair; protein ADP-ribosylation
Cellular component: nucleoplasm; nucleolus
Function: transferase activity, transferring glycosyl groups; transferase activity; nad+ adp-ribosyltransferase activity; catalytic activity; transferase activity, transferring pentosyl groups
Molecular function: NAD+ ADP-ribosyltransferase activity; DNA binding
Process: protein amino acid adp-ribosylation; post-translational protein modification; macromolecule modification; metabolic process; macromolecule metabolic process; protein modification process

References
PMID 14702039, PMID 10329013, PMID 10364231, PMID 10338144, PMID 11948190